Pathway figure: Contributions of activated/recruited stromal cells in endometrial cancer (EC) progression
Paper: The Emerging Role of the Microenvironment in Endometrial Cancer. Subhransu S. Sahoo, et al. Cancers (Basel). 2018 Nov;10(11):408. PMC6266917, F2
Possible Homo sapiens genes, matched automatically to the figure's text: HGF, CXCR4, CCND1, EMP2, FN1, IL1B, TAM, CCL5

Caption: Contributions of activated/recruited stromal cells in endometrial cancer (EC) progression. (a) Hepatocyte growth factor (HGF) stimulates proliferation of EC cells via the HGF/c-MET/AKT signaling pathway. (b) Myofibroblasts promote tumor growth via CXCR4/CXCL12 signaling axis. (c) Cancer-associated fibroblasts (CAF) secrete cytokines (IL-6, IL-8, and MCP-1) and chemokines (CCL5/RANTES) to promote cancer progression. (d) Macrophage response, colony-stimulating factor 1 (CSF1) signals macrophage infiltration to the endometrial reactive stroma. (e) Tumor-associated macrophages contribute to endometrial carcinogenesis via the production of cytokines (IL1β, TNFα, IL-6) and reactive oxygen species (ROS). (f) Extracellular matrix (ECM) protein, fibronectin upregulates transforming growth factor-beta (TGF-β) signaling in EC cells which facilitates EC metastasis. (g) Under hypoxic conditions, epithelial membrane protein-2 (EMP2) enhances angiogenesis through focal adhesion kinase (FAK)-Src and hypoxia-inducible factor 1-alpha (HIF-1α) signaling pathway. (h) A positive feedback loop between in situ estrogen (E2), IL-6, and aromatase upregulate EC cell proliferation.
